CGP 12177
Homo sapiens, Comparative Toxicogenomics Database, MeSH C033394

CGP 12177 results in increased activity of protein:
- CFTR, MAPK1, MAPK3 (PMID 15563584)
- ADRB1 (PMID 12761341)

CGP 12177 binds to protein:
- ADRB1, ADRB2 (PMID 12535855)
- ADRB3 (PMID 21870877)

Interactions in context:
- Alprenolol inhibits the reaction [[CGP 12177 binds to ADRB1 protein] which results in increased abundance of Cyclic AMP] (PMID 15060759)
- Atenolol inhibits the reaction [[CGP 12177 binds to ADRB1 protein] which results in increased abundance of Cyclic AMP] (PMID 15060759)
- Atenolol inhibits the reaction [CGP 12177 results in increased activity of ADRB1 protein] (PMID 12761341)
- Bisoprolol inhibits the reaction [CGP 12177 binds to ADRB1 protein] (PMID 12535855)
- Bisoprolol inhibits the reaction [[CGP 12177 binds to ADRB1 protein] which results in increased abundance of Cyclic AMP] (PMID 15060759)
- Bupranolol inhibits the reaction [[CGP 12177 binds to ADRB1 protein] which results in increased abundance of Cyclic AMP] (PMID 15060759)
- Carvedilol inhibits the reaction [CGP 12177 binds to ADRB1 protein] (PMID 12535855)
- Carvedilol inhibits the reaction [[CGP 12177 binds to ADRB1 protein] which results in increased abundance of Cyclic AMP] (PMID 15060759)
- [CGP 12177 binds to ADRB1 protein] which results in increased abundance of Cyclic AMP (PMID 15060759)
- CGP 12177 binds to and results in decreased activity of ADRB1 protein (PMID 14730417)
- [CGP 12177 binds to and results in decreased activity of ADRB1 protein] which results in decreased abundance of Cyclic AMP (PMID 14730417)
- [CGP 12177 co-treated with ADRB1] results in increased abundance of Cyclic AMP (PMID 12761341)
- CGP 12177 inhibits the reaction [cyanopindolol binds to ADRB1 protein] (PMID 14730417)
- CGP 12177 inhibits the reaction [Isoproterenol results in increased activity of ADRB1 protein] (PMID 12761341)
- CGP 20712A inhibits the reaction [[CGP 12177 co-treated with ADRB1] results in increased abundance of Cyclic AMP] (PMID 12761341)
- CGP 20712A inhibits the reaction [CGP 12177 results in increased activity of ADRB1 protein] (PMID 12761341)
- Metoprolol inhibits the reaction [[CGP 12177 binds to ADRB1 protein] which results in increased abundance of Cyclic AMP] (PMID 15060759)
- N-(3-hydroxy-1-(naphthalen-1-yl)-1,8,11-trioxa-5-azatridecan-13-yl)-6-(2-(2-(4,4-difluoro-4,4a-dihydro-5-(thiophen-2-yl)-4-bora-3a,4a-diaza-s-indacene-3-yl)vinyl)phenoxyacetamido)hexanamide inhibits the reaction [CGP 12177 binds to ADRB1 protein] (PMID 21870877)
- Nadolol inhibits the reaction [[CGP 12177 binds to ADRB1 protein] which results in increased abundance of Cyclic AMP] (PMID 15060759)
- Nebivolol inhibits the reaction [CGP 12177 binds to ADRB1 protein] (PMID 12535855)
- Oxprenolol inhibits the reaction [[CGP 12177 binds to ADRB1 protein] which results in increased abundance of Cyclic AMP] (PMID 15060759)
- Pindolol inhibits the reaction [[CGP 12177 binds to ADRB1 protein] which results in increased abundance of Cyclic AMP] (PMID 15060759)
- Propranolol inhibits the reaction [[CGP 12177 binds to ADRB1 protein] which results in increased abundance of Cyclic AMP] (PMID 15060759)
- Propranolol inhibits the reaction [CGP 12177 results in increased activity of ADRB1 protein] (PMID 12761341)
- Sotalol inhibits the reaction [[CGP 12177 binds to ADRB1 protein] which results in increased abundance of Cyclic AMP] (PMID 15060759)
- Timolol inhibits the reaction [[CGP 12177 binds to ADRB1 protein] which results in increased abundance of Cyclic AMP] (PMID 15060759)
- Carvedilol inhibits the reaction [CGP 12177 binds to ADRB2 protein] (PMID 12535855)
- CGP 12177 binds to and results in decreased activity of ADRB2 protein (PMID 14730417)
- [CGP 12177 binds to and results in decreased activity of ADRB2 protein] which results in decreased abundance of Cyclic AMP (PMID 14730417)
- CGP 12177 inhibits the reaction [cyanopindolol binds to ADRB2 protein] (PMID 14730417)
- N-(3-hydroxy-1-(naphthalen-1-yl)-1,8,11-trioxa-5-azatridecan-13-yl)-6-(2-(2-(4,4-difluoro-4,4a-dihydro-5-(thiophen-2-yl)-4-bora-3a,4a-diaza-s-indacene-3-yl)vinyl)phenoxyacetamido)hexanamide inhibits the reaction [CGP 12177 binds to ADRB2 protein] (PMID 21870877)
- CGP 12177 binds to and results in increased activity of ADRB3 protein (PMID 10952688, 11753577, 14730417)
- [CGP 12177 binds to and results in increased activity of ADRB3 protein] which results in increased abundance of Cyclic AMP (PMID 14730417)
- CGP 12177 inhibits the reaction [cyanopindolol binds to ADRB3 protein] (PMID 14730417)
- N-(3-hydroxy-1-(naphthalen-1-yl)-1,8,11-trioxa-5-azatridecan-13-yl)-6-(2-(2-(4,4-difluoro-4,4a-dihydro-5-(thiophen-2-yl)-4-bora-3a,4a-diaza-s-indacene-3-yl)vinyl)phenoxyacetamido)hexanamide inhibits the reaction [CGP 12177 binds to ADRB3 protein] (PMID 21870877)
- 2-(2-amino-3-methoxyphenyl)-4H-1-benzopyran-4-one inhibits the reaction [CGP 12177 results in increased activity of CFTR protein] (PMID 15563584)
- 2-(4-morpholinyl)-8-phenyl-4H-1-benzopyran-4-one inhibits the reaction [CGP 12177 results in increased activity of CFTR protein] (PMID 15563584)
- Pertussis Toxin inhibits the reaction [CGP 12177 results in increased activity of CFTR protein] (PMID 15563584)
- U 0126 inhibits the reaction [CGP 12177 results in increased activity of CFTR protein] (PMID 15563584)
- Wortmannin inhibits the reaction [CGP 12177 results in increased activity of CFTR protein] (PMID 15563584)
- USF1 gene polymorphism promotes the reaction [CGP 12177 results in increased metabolism of Lipids] (PMID 15985485)
- USF1 protein affects the reaction [CGP 12177 results in increased metabolism of Lipids] (PMID 15985485)
